Type: synthetic organic

Targets:
mevalonate kinase [Mvk] (inhibitor, inhibition; pKi 6.3; rat; PMID 14679225)
mevalonate kinase [MVK] (inhibitor, inhibition; pKi 7.5; human; PMID 14679225)

Ligand: farnesyl thiodiphosphate